Phenylalanine, tyrosine and tryptophan biosynthesis in an organism that the file does not name
Subsystem of OptFlux repository model iRsp1095, a genome-scale metabolic model of an organism that the file does not name. It holds 22 reactions.

- Diphosphate + N-(5-Phospho-D-ribosyl)anthranilate <=> Anthranilate + 5-Phospho-alpha-D-ribose1-diphosphate in the cytosol. anthranilate phosphoribosyltransferase, no gene assigned.
- Oxaloacetate + L-Arogenate <=> Prephenate + L-Aspartate in the cytosol. aromatic amino acid aminotransferase, no gene assigned.
- Prephenate + H => Phenylpyruvate + H2O + CO2 in the cytosol. prephenate dehydratase, no gene assigned.
- Prephenate + NAD => 3-(4-Hydroxyphenyl)pyruvate + NADH + CO2 in the cytosol. cyclohexadienyl dehydrogenase, no gene assigned.
- Chorismate <=> Prephenate in the cytosol. chorismate mutase, no gene assigned.
- H + L-Arogenate => L-Phenylalanine + H2O + CO2 in the cytosol. prephenate dehydratase, no gene assigned.
- N-(5-Phospho-D-ribosyl)anthranilate <=> 1-(2-Carboxyphenylamino)-1-deoxy-D-ribulose5-phosphate in the cytosol. N-(5-phosphoribosyl)anthranilate isomerase, no gene assigned.
- H + 1-(2-Carboxyphenylamino)-1-deoxy-D-ribulose5-phosphate => Indoleglycerolphosphate + H2O + CO2 in the cytosol. indole-3-glycerol-phosphate synthase, no gene assigned.
- Indoleglycerolphosphate <=> Indole + D-Glyceraldehyde3-phosphate in the cytosol. tryptophan synthase, no gene assigned.
- Indoleglycerolphosphate + L-Serine <=> L-Tryptophan + D-Glyceraldehyde3-phosphate + H2O in the cytosol. tryptophan synthase, no gene assigned.
- Indole + L-Serine => L-Tryptophan + H2O in the cytosol. tryptophan synthase, no gene assigned.
- L-Arogenate + NAD => L-Tyrosine + NADH + CO2 in the cytosol. cyclohexadienyl dehydrogenase, no gene assigned.
- L-Tyrosine => NH3 + 4-Coumarate in the cytosol. L-tyrosine ammonia-lyase, no gene assigned.
- H2O + Phosphoenolpyruvate + D-Erythrose4-phosphate => Orthophosphate + 2-Dehydro-3-deoxy-D-arabino-heptonate7-phosphate in the cytosol. 3-deoxy-D-arabinoheptulosonate-7-phosphate synthase, no gene assigned.
- 2-Dehydro-3-deoxy-D-arabino-heptonate7-phosphate => 3-Dehydroquinate + Orthophosphate in the cytosol. 3-dehydroquinate synthase, no gene assigned.
- 3-Dehydroquinate <=> H2O + 3-Dehydroshikimate in the cytosol. 3-dehydroquinate dehydratase, no gene assigned.
- Shikimate + NADP <=> H + NADPH + 3-Dehydroshikimate in the cytosol. shikimate 5-dehydrogenase, no gene assigned.
- H2O + Hippurate <=> Glycine + Benzoate in the cytosol. metal-dependent amidase/aminoacylase/carboxypeptidase, no gene assigned.
- ATP + Shikimate <=> H + Shikimate3-phosphate + ADP in the cytosol. shikimate kinase, no gene assigned.
- Shikimate3-phosphate + Phosphoenolpyruvate <=> 5-O-(1-Carboxyvinyl)-3-phosphoshikimate + Orthophosphate in the cytosol. 3-phosphoshikimate 1-carboxyvinyltransferase, no gene assigned.
- 5-O-(1-Carboxyvinyl)-3-phosphoshikimate => Orthophosphate + Chorismate in the cytosol. chorismate synthase, no gene assigned.
- L-Glutamine + Chorismate => Anthranilate + H + L-Glutamate + Pyruvate in the cytosol. anthranilate synthase component I, no gene assigned.